# sigB regulon

Organism: Bacillus subtilis subsp. subtilis str. 168
Source: Abasy Atlas

Activated targets (226):
- cdd (BSU25300), cytidine deaminase: weak evidence
- yoaA (BSU18530), N-acetyltransferase YoaA: weak evidence
- ydzE (BSU05140), permease: weak evidence
- aldY (BSU38830), aldehyde dehydrogenase AldY: weak evidence
- yerD (BSU06590), glutamate synthase large subunit-like protein YerD: weak evidence
- yxbG (BSU39840), oxidoreductase: weak evidence
- rnr (BSU33610), ribonuclease R: weak evidence
- menE (BSU30790), 2-succinylbenzoate--CoA ligase: weak evidence
- nnrD (BSU38720), NAD(P)H dehydratase: weak evidence
- yuzA (BSU31380), membrane protein: weak evidence
- ydeC (BSU05150), AraC family transcriptional regulator: weak evidence
- katX (BSU38630), catalase X: weak evidence
- yoxC (BSU18510), hypothetical protein: weak evidence
- yjbC (BSU11490), acetyltransferase YjbC: weak evidence
- clpP (BSU34540), ATP-dependent Clp protease proteolytic subunit: weak evidence
- yczO (BSU04039), hypothetical protein: weak evidence
- disA (BSU00880), diadenylate cyclase; DNA integrity scanning protein; cell cycle checkpoint DNA scanning protein: weak evidence
- yfkS (BSU07770), hypothetical protein: weak evidence
- clpC (BSU00860), negative regulator of genetic competence ClpC/MecB: weak evidence
- katE (BSU39050), catalase-2: weak evidence
- ymzB (BSU17240), hypothetical protein: weak evidence
- rpmE2 (BSU30700), 50S ribosomal protein L31 type B: weak evidence
- csbA (BSU35180), general stress protein CsbA: weak evidence
- csbB (BSU08600), glycosyltransferase CsbB: weak evidence
- BSU23330, pseudo: weak evidence
- csbD (BSU36670), stress response protein CsbD: weak evidence
- yitT (BSU11120), hypothetical protein: weak evidence
- yycD (BSU40450), hypothetical protein: weak evidence
- yvyD (BSU35310), sigma-54 modulation protein: weak evidence
- yxzF (BSU38610), hypothetical protein: weak evidence
- ohrB (BSU13160), organic hydroperoxide resistance protein OhrB: weak evidence
- plsC (BSU09540), 1-acyl-sn-glycerol-3-phosphate acyltransferase: weak evidence
- yhxD (BSU10430), oxidoreductase: weak evidence
- csbX (BSU27760), alpha-ketoglutarate permease: weak evidence
- yebE (BSU06400), hypothetical protein: weak evidence
- yoxB (BSU18520), hypothetical protein: weak evidence
- yebG (BSU06410), hypothetical protein: weak evidence
- new_3708133_3708785: weak evidence
- gspA (BSU38430), general stress protein A: weak evidence
- dps (BSU30650), general stress protein 20U: weak evidence
- yugU (BSU31280), hypothetical protein: weak evidence
- yyzG (BSU40259), membrane protein: weak evidence
- yyzH (BSU40529), membrane protein: weak evidence
- ydbD (BSU04430), manganese catalase: weak evidence
- nadE (BSU03130), NH(3)-dependent NAD(+) synthetase: weak evidence
- bofC (BSU27750), general stress protein BofC: weak evidence
- yxjI (BSU38940), hypothetical protein: weak evidence
- yybO (BSU40570), transporter: weak evidence
- spoVC (BSU00530), peptidyl-tRNA hydrolase: weak evidence
- yacL (BSU00890), PIN and TRAM-domain containing protein YacL: weak evidence
- yocK (BSU19240), general stress protein 16O: weak evidence
- ycdG (BSU02840), oligo-1,6-glucosidase 2: weak evidence
- radA (BSU00870), DNA repair protein RadA: weak evidence
- nhaX (BSU09690), stress response protein NhaX: weak evidence
- yisP (BSU10810), squalene/phytoene synthase: weak evidence
- dctB (BSU04440), C4-dicarboxylate-binding protein DctB: weak evidence
- ywzA (BSU38180), hypothetical protein: weak evidence
- yqzL (BSU25289), hypothetical protein: weak evidence
- luxS (BSU30670), S-ribosylhomocysteine lyase: weak evidence
- gtaB (BSU35670), UTP--glucose-1-phosphate uridylyltransferase: weak evidence
- est (BSU33620), secreted alkaliphilic lipase: weak evidence
- ytfP (BSU30060), hypothetical protein: weak evidence
- phoR (BSU29100), alkaline phosphatase synthesis sensor protein PhoR: weak evidence
- rbfA (BSU16650), ribosome-binding factor A: weak evidence
- rsbX (BSU04740), phosphoserine phosphatase RsbX: weak evidence
- ywsA (BSU35980), hypothetical protein: weak evidence
- ycbP (BSU02590), hypothetical protein: weak evidence
- ywsB (BSU35970), cell wall-binding protein YwsB: weak evidence
- rsbV (BSU04710), anti-sigma-B factor antagonist: weak evidence
- rsbW (BSU04720), serine-protein kinase RsbW: weak evidence
- menC (BSU30780), o-succinylbenzoate synthase: weak evidence
- ywjB (BSU37220), hypothetical protein: weak evidence
- ywjC (BSU37210), hypothetical protein: weak evidence
- ywjA (BSU37230), ABC transporter ATP-binding protein: weak evidence
- BSU23329, pseudo: weak evidence
- rsbU (BSU04700), phosphoserine phosphatase RsbU: weak evidence
- yhcM (BSU09140), hypothetical protein: weak evidence
- iolW (BSU33530), scyllo-inositol 2-dehydrogenase (NADP(+)-dependent): weak evidence
- sodA (BSU25020), superoxide dismutase: weak evidence
- yvgN (BSU33400), glyoxal reductase: weak evidence
- yvgO (BSU33410), stress response protein YvgO: weak evidence
- ybyB (BSU02110), hypothetical protein: weak evidence
- yfhK (BSU08570), hypothetical protein: weak evidence
- ykzI (BSU14660), hypothetical protein: weak evidence
- yfhM (BSU08590), AB hydrolase superfamily protein YfhM: weak evidence
- corA (BSU24740), CorA-type divalent ion transporter: weak evidence
- yfhO (BSU08610), hypothetical protein: weak evidence
- bmrU (BSU24000), lipid kinase BmrU: weak evidence
- ykzC (BSU14680), hypothetical protein: weak evidence
- yjzE (BSU11839), hypothetical protein: weak evidence
- ydaG (BSU04220), general stress protein 26: weak evidence
- yuzH (BSU31279), hypothetical protein: weak evidence
- yfhD (BSU08490), hypothetical protein: weak evidence
- yfhF (BSU08510), epimerase family protein YfhF: weak evidence
- rimP (BSU16590), ribosome maturation factor: weak evidence
- yxlJ (BSU38620), 3-methyladenine DNA glycosylase: weak evidence
- ywiE (BSU37240), cardiolipin synthase YwiE: weak evidence
- ctc (BSU00520), general stress protein CTC: weak evidence
- ispD (BSU00900), 2-D-methyl-D-erythritol 4-phosphate cytidylyltransferase: weak evidence
- yjiC (BSU12220), UDP-glucosyltransferase YjiC: weak evidence
- ispF (BSU00910), 2-D-methyl-D-erythritol 2,4-cyclodiphosphate synthase: weak evidence
- yabK (BSU00540), hypothetical protein: weak evidence
- yxnA (BSU40000), oxidoreductase: weak evidence
- ysdB (BSU28830), sigma-W pathway protein YsdB: weak evidence
- opuD (BSU30070), glycine betaine transporter OpuD: weak evidence
- opuE (BSU06660), osmoregulated proline transporter: weak evidence
- pgl (BSU13010), 6-phosphogluconolactonase: weak evidence
- ipi (BSU11130), intracellular proteinase inhibitor: weak evidence
- spxA (BSU11500), regulatory protein spx: weak evidence
- new_3460206_3462957: weak evidence
- ykuT (BSU14210), MscS family protein YkuT: weak evidence
- ywlB (BSU36960), hypothetical protein: weak evidence
- ymaE (BSU17250), hypothetical protein: weak evidence
- BSU35699, pseudo: weak evidence
- ydaP (BSU04340), thiamine pyrophosphate-containing protein YdaP: weak evidence
- guaD (BSU13170), guanine deaminase: weak evidence
- ydaD (BSU04190), general stress protein 39: weak evidence
- ydaE (BSU04200), D-lyxose ketol-isomerase: weak evidence
- ydaF (BSU04210), ribosomal N-acetyltransferase YdaF: weak evidence
- yxiS (BSU39040), hypothetical protein: weak evidence
- ydaJ (BSU04270), lipoprotein: weak evidence
- ydaK (BSU04280), membrane protein: weak evidence
- ydaL (BSU04290), hypothetical protein: weak evidence
- ydaM (BSU04300), glycosyltransferase YdaM: weak evidence
- ydaN (BSU04310), hypothetical protein: weak evidence
- yceC (BSU02890), stress response protein SCP2: weak evidence
- yaaH (BSU00160), spore germination protein YaaH: weak evidence
- ydaS (BSU04370), hypothetical protein: weak evidence
- ydaT (BSU04380), hypothetical protein: weak evidence
- yceF (BSU02920), membrane protein: weak evidence
- yceE (BSU02910), hypothetical protein: weak evidence
- yceD (BSU02900), general stress protein 16U: weak evidence
- yceG (BSU02930), hypothetical protein: weak evidence
- yceH (BSU02940), hypothetical protein: weak evidence
- phoP (BSU29110), alkaline phosphatase synthesis transcriptional regulatory protein PhoP: weak evidence
- smpB (BSU33600), SsrA-binding protein: weak evidence
- yocB (BSU19150), hypothetical protein: weak evidence
- BSU07735, hypothetical protein: weak evidence
- yhdF (BSU09450), oxidoreductase: weak evidence
- ydaC (BSU04180), methyltransferase: weak evidence
- infB (BSU16630), translation initiation factor IF-2: weak evidence
- bmr (BSU24010), multidrug resistance protein: weak evidence
- rplGA (BSU16620), K-turn RNA binding protein: weak evidence
- mhqP (BSU05500), putative membrane bound oxidoreductase: weak evidence
- ykzN (BSU13169), hypothetical protein: weak evidence
- ytiB (BSU30690), carbonic anhydrase YtiB: weak evidence
- recO (BSU25280), DNA repair protein RecO: weak evidence
- ytxJ (BSU29760), hypothetical protein: weak evidence
- new_3035475_3036308_c: weak evidence
- yqhP (BSU24500), hypothetical protein: weak evidence
- yqhQ (BSU24490), hypothetical protein: weak evidence
- yjgB (BSU12150), hypothetical protein: weak evidence
- yjgC (BSU12160), oxidoreductase: weak evidence
- ytxG (BSU29780), hypothetical protein: weak evidence
- nusA (BSU16600), transcription termination/antitermination protein NusA: weak evidence
- rsbS (BSU04680), RsbT antagonist protein RsbS: weak evidence
- ytaB (BSU30930), membrane protein: weak evidence
- yqhB (BSU24750), hypothetical protein: weak evidence
- era (BSU25290), GTPase Era: weak evidence
- ycdF (BSU02830), glucose 1-dehydrogenase 2: weak evidence
- rsbT (BSU04690), serine/threonine protein kinase: weak evidence
- BSU_misc_RNA_55, miscRNA: weak evidence
- mhqO (BSU05490), putative dioxygenase: weak evidence
- spo0E (BSU13640), aspartyl-phosphate phosphatase Spo0E: weak evidence
- mapB (BSU07690), methionine aminopeptidase B: weak evidence
- ytxH (BSU29770), hypothetical protein: weak evidence
- cypC (BSU02100), fatty-acid peroxygenase: weak evidence
- yfhE (BSU08500), hypothetical protein: weak evidence
- dacC (BSU18350), D-alanyl-D-alanine carboxypeptidase DacC: weak evidence
- suhB (BSU14670), inositol-1-monophosphatase: weak evidence
- yflH (BSU07680), hypothetical protein: weak evidence
- ywmE (BSU36720), hypothetical protein: weak evidence
- ygxB (BSU09390), hypothetical protein: weak evidence
- trxA (BSU28500), thioredoxin: weak evidence
- mcsA (BSU00840), hypothetical protein: weak evidence
- yjgD (BSU12170), hypothetical protein: weak evidence
- bmrR (BSU24020), MerR family transcriptional regulator: weak evidence
- yvbG (BSU33850), hypothetical protein: weak evidence
- yaaI (BSU00170), isochorismatase: weak evidence
- ykgA (BSU13020), hypothetical protein: weak evidence
- csbC (BSU39810), metabolite transport protein CsbC: weak evidence
- mcsB (BSU00850), ATP:guanido phosphotransferase YacI: weak evidence
- yfkD (BSU07930), hypothetical protein: weak evidence
- yflT (BSU07550), general stress protein 17M: weak evidence
- yfkH (BSU07900), ribonuclease-like protein YfkH: weak evidence
- yfkI (BSU07890), hypothetical protein: weak evidence
- yfkJ (BSU07880), low molecular weight protein-tyrosine-phosphatase YfkJ: weak evidence
- ypuD (BSU23300), hypothetical protein: weak evidence
- yfkM (BSU07850), general stress protein 18: weak evidence
- yfkQ (BSU07790), membrane protein: weak evidence
- yfkR (BSU07780), spore germination protein YfkR: weak evidence
- new_3036310_3036529_c: weak evidence
- yfkT (BSU07760), spore germination protein YfkT: weak evidence
- galM (BSU18360), aldose 1-epimerase: weak evidence
- yraA (BSU27020), cysteine protease YraA: weak evidence
- ydhK (BSU05790), hypothetical protein: weak evidence
- secG (BSU33630), protein-export membrane protein SecG: weak evidence
- gsiB (BSU04400), glucose starvation-inducible protein B: weak evidence
- yxjJ (BSU38930), hypothetical protein: weak evidence
- yxaB (BSU40030), general stress protein 30: weak evidence
- yhdN (BSU09530), general stress protein 69: weak evidence
- yjiB (BSU12210), cytochrome P450 YjiB: weak evidence
- sigB (BSU04730), RNA polymerase sigma-B factor: weak evidence
- glxK (BSU40040), glycerate kinase: weak evidence
- gabD (BSU03910), succinate-semialdehyde dehydrogenase: weak evidence
- rsbRA (BSU04670), RsbT co-antagonist protein RsbRA: weak evidence
- chaA (BSU07920), H+/Ca2+ antiporter: weak evidence
- rsbRD (BSU24760), RsbT co-antagonist protein RsbRD: weak evidence
- yflD (BSU07720), hypothetical protein: weak evidence
- yflA (BSU07750), transporter: weak evidence
- ytkC (BSU30640), hypothetical protein: weak evidence
- ylxR (BSU16610), hypothetical protein: weak evidence
- ywmF (BSU36680), hypothetical protein: weak evidence
- ytkL (BSU29410), metal-dependent hydrolase: weak evidence
- yflI (BSU07670), hypothetical protein: weak evidence
- ytkK (BSU29420), putative 3-oxoacyl-acyl-carrier protein reductase: weak evidence
- yvrE (BSU33200), sugar lactone lactonase YvrE: weak evidence
- mgsR (BSU24770), regulatory protein MgsR: weak evidence
- ysnF (BSU28340), stress response protein YsnF: weak evidence
- yydC (BSU40210), hypothetical protein: weak evidence
- ylxP (BSU16640), hypothetical protein: weak evidence
- yqjL (BSU23830), hypothetical protein: weak evidence
- ctsR (BSU00830), transcriptional regulator CtsR: weak evidence
- ywtG (BSU35830), metabolite transport protein YwtG: weak evidence
- ypuB (BSU23340), hypothetical protein: weak evidence
- yfhL (BSU08580), hypothetical protein: weak evidence

Regulator gene: BSU04730, RNA polymerase sigma-37 factor (sigma(B))
